Reaction: 1-acylglycerol (14:0) + tetradecanoate = 1,2 ditetradecanoylglycerol + H2O
Not balanced or not checked.
Compounds:
- 1-acylglycerol (14:0) (MNXM1093332; biggM:mag140)
- tetradecanoate (MNXM314; chebi:30807), C14H27O2, charge -1, SMILES CCCCCCCCCCCCCC(=O)[O-]
- 1,2 ditetradecanoylglycerol (MNXM2902; chebi:83320), C31H60O5, charge 0, SMILES CCCCCCCCCCCCCC(=O)OCC(CO)OC(=O)CCCCCCCCCCCCC
- H2O (WATER; mnx:WATER), H2O, charge 0, SMILES [H]O[H]

The same reaction in each source database:
- BiGG: H+ + Tetradecanoate (n-C14:0) + 1-acylglycerol (14:0) = 1,2-Diacyl-sn-glycerol (ditetradecanoyl, n-C14:0) + H2O H2O

Names: Diacylglycerol acylhydrolase (14:0/14:0)

Source identifiers: BiGG DAGAH_MYRS_MYRS_c
MetaNetX MNXR155528
